tpm2 (ZFIN:ZDB-GENE-040625-114)
Organism: Danio rerio
Type: Gene Ontology causal activity model

Other statements:
- tpm2 (located in striated muscle thin filament) [PMID 23413262]